Nitrate reduction (assimilation) in Leptosphaeria maculans (Blackleg fungus) (Phoma lingam)

Class: Nitrogen metabolism

Member: Nitrite reductase [NAD(P)H], gene NIIA, UniProt P43504, EC 1.7.1.4
  NH4(+) + 3 NADP(+) + 2 H2O = nitrite + 3 NADPH + 5 H(+) [RHEA:24632]
  NH4(+) + 3 NAD(+) + 2 H2O = nitrite + 3 NADH + 5 H(+) [RHEA:24628]
  Cofactors: siroheme, [2Fe-2S] cluster, FAD
